taurocholate(out) + 2 Na(+)(out) = taurocholate(in) + 2 Na(+)(in)
Rhea reaction RHEA:71875

Left side:
- taurocholate (outside): CHEBI:36257; formula C26H44NO7S, charge -1; SMILES C[C@H](CCC(=O)NCCS(=O)(=O)[O-])[C@H]1CC[C@H]2[C@@H]3[C@H](O)C[C@@H]4C[C@H](O)CC[C@]4(C)[C@H]3C[C@H](O)[C@]12C
- 2 x Na(+) [sodium(1+)] (outside): CHEBI:29101; formula Na, charge 1; SMILES [Na+]
Right side:
- taurocholate (inside): CHEBI:36257; formula C26H44NO7S, charge -1; SMILES C[C@H](CCC(=O)NCCS(=O)(=O)[O-])[C@H]1CC[C@H]2[C@@H]3[C@H](O)C[C@@H]4C[C@H](O)CC[C@]4(C)[C@H]3C[C@H](O)[C@]12C
- 2 x Na(+) [sodium(1+)] (inside): CHEBI:29101; formula Na, charge 1; SMILES [Na+]
Reaction SMILES (left to right): [H][C@@]12C[C@H](O)CC[C@]1(C)[C@@]1([H])C[C@H](O)[C@@]3(C)[C@@]([H])(CC[C@]3([H])[C@H](C)CCC(=O)NCCS(=O)(=O)[O-])[C@]1([H])[C@H](O)C2.[Na+].[Na+]>>[H][C@@]12C[C@H](O)CC[C@]1(C)[C@@]1([H])C[C@H](O)[C@@]3(C)[C@@]([H])(CC[C@]3([H])[C@H](C)CCC(=O)NCCS(=O)(=O)[O-])[C@]1([H])[C@H](O)C2.[Na+].[Na+]
Status: approved, transport across a membrane, chemically balanced.

Enzymes curated in Swiss-Prot (8 proteins, 5 organisms):
- Cricetulus griseus (Chinese hamster) (Cricetulus barabensis griseus): SLC10A2, Ileal sodium/bile acid cotransporter (Q60414; experimental; PMID:7592981, PMID:8288599)
- Homo sapiens (Human): SLC10A2, Ileal sodium/bile acid cotransporter (Q12908; experimental; PMID:7592981, PMID:9458785, PMID:9856990); SLC10A1, Hepatic sodium/bile acid cotransporter (Q14973; experimental; PMID:14660639, PMID:35545671, PMID:35580629, PMID:35580630, PMID:38233573, PMID:9458785)
- Mus musculus (Mouse): Slc10a1, Hepatic sodium/bile acid cotransporter (O08705; experimental; PMID:10209268); Slc10a2, Ileal sodium/bile acid cotransporter (P70172; experimental; PMID:10101301)
- Oryctolagus cuniculus (Rabbit): SLC10A2, Ileal sodium/bile acid cotransporter (Q28727; experimental; PMID:10484607)
- Rattus norvegicus (Rat): Slc10a1, Hepatic sodium/bile acid cotransporter (P26435; experimental; PMID:9486191); Slc10a2, Ileal sodium/bile acid cotransporter (Q62633; experimental; PMID:7860756)

Literature: PMID:24867799, PMID:9458785, PMID:9856990, PMID:8132774, PMID:14660639, PMID:9486191, PMID:10209268, PMID:1961729
